A compound

Properties
* Formula: C13H9Cl2NO4
* Exact mass: 312.9909
* Mol weight: 314.1209

Classification
* Pesticides > Obsolete pesticides > Herbicides > Diphenyl ether herbicides

The compound described above: Chlomethoxyfen
KEGG compound C19066

Cross-references
* CAS: 32861-85-1
* PubChem: 124489738
* ChEBI: 82192
